Reaction: H2O + Diphospho-myo-inositol polyphosphate <-> Phosphate + myo-Inositol polyphosphate (SABIO-RK)
KEGG Reaction: R05777